Pathway: phosphatidylethanolamine biosynthesis
Organism: Ectopseudomonas mendocina (strain ymp) (Pseudomonas mendocina)

Class: Phospholipid metabolism

Sub-pathway: phosphatidylethanolamine from CDP-diacylglycerol
Step 2 of 2: Phosphatidylserine decarboxylase proenzyme, gene psd (Pmen_0621), UniProt A4XPX3, EC 4.1.1.65
  a 1,2-diacyl-sn-glycero-3-phospho-L-serine + H(+) = a 1,2-diacyl-sn-glycero-3-phosphoethanolamine + CO2 [RHEA:20828]
  Cofactors: pyruvate
  Location: Cell membrane; Peripheral membrane protein
  Function: Catalyzes the formation of phosphatidylethanolamine (PtdEtn) from phosphatidylserine (PtdSer).
  Evidence for the pathway: by sequence model
